Compound: 3-(4-Chlorophenyl)-2H-1-benzopyran-2-one
KEGG compound C15189
Also called: 3-(p-Chlorophenyl)coumarin

[Properties]
* Formula: C15H9ClO2
* Exact mass: 256.0291
* Mol weight: 256.6838

[Cross-references]
* PubChem: 17396186
* ChEBI: 79706
* NIKKAJI: J1.093.900C
